A drug

[Properties]
Component: (Atractylodes lancea rhizome | Atractylodes rhizome), Poria sclerotium, Citrus unshiu peel, Magnolia bark, Cyperus rhizome, Polyporus sclerotium, Alisma rhizome, Immature orange, Areca peel, Amomum seed, Saussurea root, Ginger, Rush

[Efficacy]
Antidysuria, Antiedemic

Name of this drug: Bunshoto
KEGG drug D09049
Also called: Jippiin; Jippito

[Classification]
Classification of Japanese OTC drugs > Kampo preparations > 78 Kampo formulas (210 formulas)
Risk category of Japanese OTC drugs > Second-class OTC drugs > TCM formulas > Bunshoto
Traditional Chinese Medicine in Japan > Formulas > Formulas for stomach > Formulas for abdominal distension treatment
Traditional Chinese Medicine in Japan > Formulas > Formulas for Qi > Formulas for regulating Qi
Traditional Chinese Medicine in Japan > Formulas > Formulas for dampness > Diuretic formulas

[Cross-references]
PubChem: 96025730
